RHEA:73651: CTP(out) = CTP(in)

Left side:
- CTP [CTP(4−)] (outside): CHEBI:37563; formula C9H12N3O14P3, charge -4; SMILES Nc1ccn([C@@H]2O[C@H](COP(=O)([O-])OP(=O)([O-])OP(=O)([O-])[O-])[C@@H](O)[C@H]2O)c(=O)n1
Right side:
- CTP [CTP(4−)] (inside): CHEBI:37563; formula C9H12N3O14P3, charge -4; SMILES Nc1ccn([C@@H]2O[C@H](COP(=O)([O-])OP(=O)([O-])OP(=O)([O-])[O-])[C@@H](O)[C@H]2O)c(=O)n1
Reaction SMILES (left to right): NC1=NC(=O)N([C@@H]2O[C@H](COP(=O)([O-])OP(=O)([O-])OP(=O)([O-])[O-])[C@@H](O)[C@H]2O)C=C1>>NC1=NC(=O)N([C@@H]2O[C@H](COP(=O)([O-])OP(=O)([O-])OP(=O)([O-])[O-])[C@@H](O)[C@H]2O)C=C1
Status: approved, transport across a membrane, chemically balanced.

Enzymes curated in Swiss-Prot (2 proteins, 2 organisms):
- Homo sapiens (Human): SLC25A36, Solute carrier family 25 member 36 (Q96CQ1; experimental; PMID:25320081)
- Mus musculus (Mouse): Slc25a36, Solute carrier family 25 member 36 (Q922G0; by similarity)

Literature: PMID:25320081
